Metformin Attenuates Cardiac Hypertrophy Via the HIF-1A/PPARG Signaling Pathway in High-Fat Diet Rats
Metformin Attenuates Cardiac Hypertrophy Via the HIF-1α/PPAR-γ Signaling Pathway in High-Fat Diet Rats. Yuansheng Liu, et al. Front Pharmacol. 2022;13:919202. PMC9271627, F8

Schematic model of this study. Met protects CH through the downregulation of the HIF-1α/PPAR-γ signaling pathway.
